UPF2 (UPF2 regulator of nonsense transcripts homolog (yeast))
Signalling relations curated in SPIKE. Organism: Homo sapiens.

- Interacts with: DCP2 (Y2H) [PMID 15231747]; ZFP36 (Y2H) [PMID 15231747]; UPF3B (Y2H) [PMID 12718880, 15231747]; UPF2 (Y2H) [PMID 15231747]; UPF2 (Y2H) [PMID 15231747]; MTREX (Y2H) [PMID 15231747]; LSM1 (Y2H) [PMID 15231747]; RPL5 (Y2H) [PMID 15231747]; MAP1LC3A (Y2H) [PMID 15231747]; EXOSC10 (Y2H) [PMID 15231747]; EXOSC8 (Y2H) [PMID 15231747]; DIRAS1 (Y2H) [PMID 15231747]; SIL1 (Y2H) [PMID 15231747]; ART4 (Y2H) [PMID 15231747]; EXOSC1 (Y2H) [PMID 15231747]; INTS6 (IP) [PMID 17469741]; UPF1 (Y2H) [PMID 17145710, 17469741]